# NFE2L2 (NFE2 like bZIP transcription factor 2)

Organism: Homo sapiens
Source: CollecTRI
Content: signed transcription factor to target gene interactions collected from curated and text-mined resources

Activated targets (57):
- SESN2 (sestrin 2): ExTRI, NTNU curated; PMID 22749810
- GSTP1 (glutathione S-transferase pi 1): ExTRI, GEREDB; PMID 12023900, 14960151, 16407263, 17449203, 18039655, 18081878, 19282378, 22676582
- TFAM (transcription factor A, mitochondrial): ExTRI, NTNU curated; PMID 8108407
- IL36G (interleukin 36 gamma): CytReg; PMID 27183581
- SOD2 (superoxide dismutase 2): ExTRI, SIGNOR, TRRUST; PMID 18769717, 22493435
- GSTM2 (glutathione S-transferase mu 2): GEREDB; PMID 17590295
- ABCC4 (ATP binding cassette subfamily C member 4 (PEL blood group)): ExTRI, Pavlidis2021; PMID 17668877, 20395535
- PSMD4 (proteasome 26S subunit ubiquitin receptor, non-ATPase 4): GEREDB; PMID 19734940
- MTHFR (methylenetetrahydrofolate reductase): TRRUST; PMID 16551619
- PRX (periaxin): NTNU curated; PMID 12745069
- G6PD (glucose-6-phosphate dehydrogenase): SIGNOR; PMID 22789539
- SLPI (secretory leukocyte peptidase inhibitor): GEREDB; PMID 16324149
- VEGFA (vascular endothelial growth factor A): ExTRI, NTNU curated; PMID 20185790
- UGT1A1 (UDP glucuronosyltransferase family 1 member A1): ExTRI, GEREDB; PMID 19719968, 21801714
- ABCG2 (ATP binding cassette subfamily G member 2 (JR blood group)): ExTRI, GEREDB, NTNU curated; PMID 18038766, 18771089, 20682644, 23650051
- TBXAS1 (thromboxane A synthase 1): ExTRI, GEREDB, SIGNOR; PMID 14565864, 23766848
- KRT16 (keratin 16): ExTRI, GEREDB, SIGNOR, TRRUST; PMID 18629308
- PPAT (phosphoribosyl pyrophosphate amidotransferase): SIGNOR; PMID 22789539
- SOD1 (superoxide dismutase 1): ExTRI, SIGNOR, TRRUST; PMID 22245129, 22493435, 24417315
- GSR (glutathione-disulfide reductase): ExTRI, GEREDB; PMID 12716947, 19028565, 20384467, 21538894, 24525405
- NR0B2 (nuclear receptor subfamily 0 group B member 2): GEREDB; PMID 20930048
- IL10 (interleukin 10): CytReg, Pavlidis2021; PMID 21454555
- SAT1 (spermidine/spermine N1-acetyltransferase 1): ExTRI, GEREDB; PMID 10419538, 11256947, 12020345, 12804587, 16647090, 23943804, 9852135
- TXN (thioredoxin): DoRothEA-A, ExTRI, GEREDB, GOA, SIGNOR; PMID 11279008, 12660821, 15521073, 15728556, 18629308, 22492997, 23413426
- TFB2M (transcription factor B2, mitochondrial): ExTRI, SIGNOR; PMID 15684387
- CBR3 (carbonyl reductase 3): ExTRI, NTNU curated; PMID 20806931, 22001310
- OSGIN1 (oxidative stress induced growth inhibitor 1): GEREDB; PMID 17192422
- SRXN1 (sulfiredoxin 1): ExTRI, GEREDB, NTNU curated; PMID 18769717, 19027064, 20826812
- UGT2B7 (UDP glucuronosyltransferase family 2 member B7): TRRUST; PMID 18622263
- MUC5AC (mucin 5AC, oligomeric mucus/gel-forming): GEREDB; PMID 20216230
- ATF3 (activating transcription factor 3): ExTRI, NTNU curated; PMID 19864258, 24509533
- CD36 (CD36 molecule (CD36 blood group)): ExTRI, GEREDB, NTNU curated; PMID 14752028, 18302760, 18585365, 22511637
- NQO1 (NAD(P)H quinone dehydrogenase 1): DoRothEA-A, ExTRI, GOA, NTNU curated, Pavlidis2021, SIGNOR, TRRUST; PMID 11013233, 11035254, 12149651, 12947090, 14510636, 15385560, 15574414, 15734732, 16785233, 16948474, 17360324, 18028974 and 25 more
- PXDN (peroxidasin): SIGNOR; PMID 29953917
- GSTA1 (glutathione S-transferase alpha 1): DoRothEA-A, GEREDB, SIGNOR, TRRUST; PMID 16551619, 17077087, 22459801, 24024136
- BRCA1 (BRCA1 DNA repair associated): ExTRI, TRRUST; PMID 23353771
- TKT (transketolase): SIGNOR; PMID 22789539
- BACH1 (BTB domain and CNC homolog 1): ExTRI, NTNU curated; PMID 21812759
- CAT (catalase): SIGNOR, TRRUST; PMID 22493435
- CXCL8 (C-X-C motif chemokine ligand 8): CytReg, ExTRI, GEREDB, TRRUST; PMID 16220540, 21925595
- SQSTM1 (sequestosome 1): ExTRI, GEREDB, NTNU curated; PMID 17189831, 19762340, 20452972, 23382044, 24416372
- PGD (phosphogluconate dehydrogenase): SIGNOR; PMID 22789539
- DDIT3 (DNA damage inducible transcript 3): ExTRI, GOA, NTNU curated; PMID 14978030, 22691366
- GCLC (glutamate-cysteine ligase catalytic subunit): DoRothEA-A, ExTRI, GEREDB, GOA, NTNU curated, SIGNOR, TFactS, TRRUST; PMID 10741850, 11118612, 11909699, 14500406, 14978030, 14985508, 15629866, 15988009, 16054171, 16426233, 17109620, 17173895 and 12 more
- MTHFD2 (methylenetetrahydrofolate dehydrogenase (NADP+ dependent) 2, methenyltetrahydrofolate cyclohydrolase): SIGNOR; PMID 22789539
- HMOX1 (heme oxygenase 1): DoRothEA-A, ExTRI, GOA, NTNU curated, SIGNOR, TRRUST; PMID 11274184, 12745069, 14688281, 14747657, 15122755, 15870071, 16407140, 16480751, 16551619, 16945925, 16951197, 17313370 and 59 more
- IL1A (interleukin 1 alpha): CytReg; PMID 27211851
- PRDX6 (peroxiredoxin 6): ExTRI, GEREDB; PMID 18973804, 23815338
- SLC7A11 (solute carrier family 7 member 11): ExTRI, GEREDB, NTNU curated; PMID 12235164, 17113054, 25092871
- TXNRD1 (thioredoxin reductase 1): DoRothEA-A, ExTRI, GEREDB, NTNU curated; PMID 12949356, 15521073, 17942419, 21596795, 23571756
- FTMT (ferritin mitochondrial): ExTRI, GEREDB; PMID 12435735
- AKR1C2 (aldo-keto reductase family 1 member C2): ExTRI, NTNU curated; PMID 16478829
- IL1RN (interleukin 1 receptor antagonist): Pavlidis2021; PMID 21454555
- PRDX1 (peroxiredoxin 1): ExTRI, GEREDB; PMID 12745069, 12960165, 14673141, 14752028, 17234762, 17606720
- TALDO1 (transaldolase 1): SIGNOR; PMID 22789539
- IL1B (interleukin 1 beta): CytReg, ExTRI; PMID 16339837, 27211851
- ATF4 (activating transcription factor 4): ExTRI, Pavlidis2021; PMID 20185790, 21087962, 23618921

Repressed targets (13):
- BGLAP (bone gamma-carboxyglutamate protein): ExTRI, NTNU curated; PMID 16613847
- CCL2 (C-C motif chemokine ligand 2): ExTRI, GEREDB; PMID 16339837
- COX17 (cytochrome c oxidase copper chaperone COX17): ExTRI, GEREDB; PMID 11997103
- DLL4 (delta like canonical Notch ligand 4): ExTRI, NTNU curated; PMID 24062466
- IKBKB (inhibitor of nuclear factor kappa B kinase subunit beta): GEREDB; PMID 20193356
- IL6 (interleukin 6): CytReg, ExTRI; PMID 21127061, 27211851
- LTB4R (leukotriene B4 receptor): NTNU curated; PMID 22911891
- MYC (MYC proto-oncogene, bHLH transcription factor): ExTRI, NTNU curated; PMID 22911891
- PCNA (proliferating cell nuclear antigen): ExTRI, NTNU curated; PMID 22911891
- PLA2G4A (phospholipase A2 group IVA): NTNU curated; PMID 22911891
- PTGS2 (prostaglandin-endoperoxide synthase 2): ExTRI, GEREDB, NTNU curated; PMID 16172382, 22911891
- TXNIP (thioredoxin interacting protein): ExTRI, NTNU curated; PMID 22869588
- VCAM1 (vascular cell adhesion molecule 1): ExTRI, GEREDB; PMID 12370194, 15998244, 16339837

Targets with no sign in the literature, counted as activated by default (134):
- ENC1 (ectodermal-neural cortex 1): ExTRI; PMID 17875699
- PMF1 (polyamine modulated factor 1): ExTRI; PMID 11256947, 12020345
- AOX1 (aldehyde oxidase 1): ExTRI; PMID 22705828
- CAV1 (caveolin 1): ExTRI; PMID 22547061, 23637463
- CREBBP (CREB binding lysine acetyltransferase): ExTRI; PMID 17313370, 18199529, 18241676
- POLG (DNA polymerase gamma, catalytic subunit): ExTRI; PMID 19951946
- MAPK14 (mitogen-activated protein kinase 14): ExTRI; PMID 16339837
- GRIN2B (glutamate ionotropic receptor NMDA type subunit 2B): ExTRI; PMID 23085505
- THOC1 (THO complex subunit 1): ExTRI; PMID 23688498
- CES1P1 (carboxylesterase 1 pseudogene 1): ExTRI; PMID 19715681
- TGFB1 (transforming growth factor beta 1): CytReg, ExTRI, GEREDB, NTNU curated; PMID 20103708
- FGFR1 (fibroblast growth factor receptor 1): ExTRI; PMID 24928441
- SPARC (secreted protein acidic and cysteine rich): ExTRI; PMID 16449638
- FGF1 (fibroblast growth factor 1): ExTRI; PMID 15870071
- CASP1 (caspase 1): ExTRI; PMID 15790560
- MST1R (macrophage stimulating 1 receptor): ExTRI; PMID 21799005
- ABCB11 (ATP binding cassette subfamily B member 11): ExTRI, GEREDB; PMID 19821532
- SLC31A1 (solute carrier family 31 member 1): ExTRI; PMID 24462598
- SERPINA1 (serpin family A member 1): ExTRI; PMID 12023900, 19282378
- CACNA1C (calcium voltage-gated channel subunit alpha1 C): ExTRI; PMID 21745450
- CUL3 (cullin 3): ExTRI; PMID 20452971, 21793854
- MAFK (MAF bZIP transcription factor K): ExTRI; PMID 14747657
- PSMB5 (proteasome 20S subunit beta 5): ExTRI; PMID 22308036
- COX4I1 (cytochrome c oxidase subunit 4I1): ExTRI; PMID 16516409
- TOMM20 (translocase of outer mitochondrial membrane 20): ExTRI, GEREDB; PMID 17300881
- COX6A1 (cytochrome c oxidase subunit 6A1): ExTRI, GEREDB; PMID 15276212
- TOMM34 (translocase of outer mitochondrial membrane 34): ExTRI; PMID 18364745
- VPS52 (VPS52 subunit of GARP complex): ExTRI; PMID 15655294, 16426233, 20887713
- DPP3 (dipeptidyl peptidase 3): ExTRI; PMID 23382044
- KIF1A (kinesin family member 1A): ExTRI; PMID 21172391
- BCL2L1 (BCL2 like 1): ExTRI; PMID 23275004
- AKR1B10 (aldo-keto reductase family 1 member B10): ExTRI, NTNU curated; PMID 21277289
- OGG1 (8-oxoguanine DNA glycosylase): ExTRI; PMID 23697596, 24151624
- FGF21 (fibroblast growth factor 21): ExTRI; PMID 21852674
- FMR1 (fragile X messenger ribonucleoprotein 1): ExTRI, NTNU curated; PMID 16500891
- AQP1 (aquaporin 1 (Colton blood group)): ExTRI; PMID 17313370
- SHC1 (SHC adaptor protein 1): ExTRI; PMID 23689140
- ELANE (elastase, neutrophil expressed): ExTRI; PMID 17263901
- RBX1 (ring-box 1): ExTRI, NTNU curated; PMID 20452971
- CYP2E1 (cytochrome P450 family 2 subfamily E member 1): ExTRI; PMID 19671018, 23400918
- SLC40A1 (solute carrier family 40 member 1): ExTRI; PMID 20179090
- MT1A (metallothionein 1A): ExTRI; PMID 24462598
- SDHB (succinate dehydrogenase complex iron sulfur subunit B): ExTRI, TRRUST; PMID 9492280
- GCLM (glutamate-cysteine ligase modifier subunit): ExTRI; PMID 12657749, 16011481, 23000247
- BCL2 (BCL2 apoptosis regulator): ExTRI; PMID 22275372
- EPHX1 (epoxide hydrolase 1): ExTRI; PMID 16428448, 24704207
- CISH (cytokine inducible SH2 containing protein): ExTRI; PMID 23041549
- NRP1 (neuropilin 1): ExTRI; PMID 17875699
- BCL2L11 (BCL2 like 11): ExTRI; PMID 24310875
- EXOC4 (exocyst complex component 4): ExTRI; PMID 23887691
- MGST1 (microsomal glutathione S-transferase 1): ExTRI; PMID 16243960
- NFE2L2 (NFE2 like bZIP transcription factor 2): ExTRI; PMID 11940647, 12446695, 14567983, 15611470, 16243960, 16545679, 16775837, 17113054, 17540521, 17636022, 17875699, 18761713 and 20 more
- PMP22 (peripheral myelin protein 22): ExTRI; PMID 18694732
- TLE5 (TLE family member 5, transcriptional modulator): ExTRI; PMID 22051043
- GSS (glutathione synthetase): ExTRI, TRRUST; PMID 15890065, 22213475
- PRKAA1 (protein kinase AMP-activated catalytic subunit alpha 1): ExTRI; PMID 23829535
- NOS2 (nitric oxide synthase 2): ExTRI; PMID 21858193
- MDM2 (MDM2 proto-oncogene): ExTRI; PMID 21211512
- NRF1 (nuclear respiratory factor 1): ExTRI; PMID 18845810
- APC (APC regulator of Wnt signaling pathway): ExTRI; PMID 22911891
- ALS2 (alsin Rho guanine nucleotide exchange factor ALS2): ExTRI; PMID 18769717
- FABP4 (fatty acid binding protein 4): ExTRI; PMID 24075747
- IQGAP1 (IQ motif containing GTPase activating protein 1): ExTRI; PMID 22793650
- FOXO3 (forkhead box O3): GEREDB; PMID 16428448
- TNF (tumor necrosis factor): ExTRI; PMID 16011481
- MAPK8 (mitogen-activated protein kinase 8): ExTRI; PMID 23775080
- HSP90B2P (heat shock protein 90 beta family member 2, pseudogene): ExTRI; PMID 22235779
- NOTCH1 (notch receptor 1): ExTRI; PMID 20628156
- CFTR (CF transmembrane conductance regulator): ExTRI, NTNU curated, Pavlidis2021, TRRUST; PMID 20309604
- KRT27 (keratin 27): ExTRI; PMID 24928441
- ERBB2 (erb-b2 receptor tyrosine kinase 2): ExTRI; PMID 22387177
- PPARG (peroxisome proliferator activated receptor gamma): GEREDB; PMID 20224069
- CYP2A6 (cytochrome P450 family 2 subfamily A member 6): ExTRI; PMID 20887713
- CPOX (coproporphyrinogen oxidase): ExTRI; PMID 23871830, 9092564
- KIF17 (kinesin family member 17): ExTRI; PMID 21172391
- CRBN (cereblon): ExTRI; PMID 20691658
- CALCA (calcitonin related polypeptide alpha): ExTRI; PMID 21596795
- KPNA6 (karyopherin subunit alpha 6): ExTRI; PMID 21383067
- MAFG (MAF bZIP transcription factor G): ExTRI; PMID 15574414, 20689807
- CYP2J2 (cytochrome P450 family 2 subfamily J member 2): ExTRI; PMID 20194533
- ME3 (malic enzyme 3): ExTRI; PMID 24928441
- GADD45GIP1 (GADD45G interacting protein 1): ExTRI; PMID 20427290
- TP53BP1 (tumor protein p53 binding protein 1): ExTRI; PMID 23045680
- HBB (hemoglobin subunit beta): ExTRI, TRRUST; PMID 15206576, 15469687, 7937919
- IGKV2D-26 (immunoglobulin kappa variable 2D-26): ExTRI; PMID 17303623
- TAT (tyrosine aminotransferase): ExTRI; PMID 19409485
- NOX4 (NADPH oxidase 4): ExTRI; PMID 21399967, 21443946
- S100A9 (S100 calcium binding protein A9): ExTRI; PMID 23165982
- HCFC1 (host cell factor C1): ExTRI; PMID 18343819
- IGKV6-21 (immunoglobulin kappa variable 6-21 (non-functional)): ExTRI; PMID 16243960
- CBR1 (carbonyl reductase 1): ExTRI; PMID 23247010
- ABCC2 (ATP binding cassette subfamily C member 2): ExTRI; PMID 16426233, 16806086, 18038766
- MAF (MAF bZIP transcription factor): ExTRI; PMID 15574414
- GSK3B (glycogen synthase kinase 3 beta): ExTRI; PMID 16551619
- CD86 (CD86 molecule): ExTRI; PMID 23775080
- TFB1M (transcription factor B1, mitochondrial): ExTRI; PMID 15684387
- ABCC3 (ATP binding cassette subfamily C member 3): ExTRI; PMID 16806086, 22089114
- PPP1R15B (protein phosphatase 1 regulatory subunit 15B): ExTRI, NTNU curated; PMID 18769717
- ROS1 (ROS proto-oncogene 1, receptor tyrosine kinase): ExTRI; PMID 17540521, 22051043
- NFE2 (nuclear factor, erythroid 2): ExTRI; PMID 15790560, 24613345
- CYP2C9 (cytochrome P450 family 2 subfamily C member 9): ExTRI; PMID 24830941
- GPX2 (glutathione peroxidase 2): ExTRI; PMID 16794261
- NR3C1 (nuclear receptor subfamily 3 group C member 1): GEREDB; PMID 15870285
- ACHE (acetylcholinesterase (Yt blood group)): ExTRI; PMID 24704207
- NGF (nerve growth factor): ExTRI; PMID 15870071, 21596795
- ABCC1 (ATP binding cassette subfamily C member 1 (ABCC1 blood group)): ExTRI, GEREDB; PMID 14550278, 17003472, 18038766, 19638449, 23667609
- ADRA1D (adrenoceptor alpha 1D): ExTRI; PMID 17077087
- GSTK1 (glutathione S-transferase kappa 1): ExTRI; PMID 17077087, 22521774
- SMARCA4 (SWI/SNF related BAF chromatin remodeling complex subunit ATPase 4): ExTRI; PMID 16923960, 17313370
- PRKN (parkin RBR E3 ubiquitin protein ligase): ExTRI; PMID 19668370
- AKR1B1 (aldo-keto reductase family 1 member B): ExTRI, GEREDB; PMID 15655294
- PPARGC1B (PPARG coactivator 1 beta): ExTRI; PMID 21054343
- HBG1 (hemoglobin subunit gamma 1): ExTRI; PMID 21464371
- NQO2 (N-ribosyldihydronicotinamide:quinone dehydrogenase 2): ExTRI, GEREDB; PMID 16545679
- CRYZ (crystallin zeta): ExTRI; PMID 21638050
- KDR (kinase insert domain receptor): ExTRI; PMID 24062466
- MTIF2 (mitochondrial translational initiation factor 2): ExTRI; PMID 17161026
- MAPK1 (mitogen-activated protein kinase 1): ExTRI; PMID 17467702, 19454702, 21808062, 23708697
- AHR (aryl hydrocarbon receptor): GEREDB; PMID 17709388
- KEAP1 (kelch like ECH associated protein 1): ExTRI; PMID 12370194, 12947090, 14585973, 14960151, 15122755, 16000310, 16092930, 16449638, 16951197, 17462537, 17636022, 17822677 and 23 more
- HPGDS (hematopoietic prostaglandin D synthase): ExTRI; PMID 12023900, 12716947, 14960151, 15155840, 15654768, 15655294, 15870285, 19282378, 22676582
- PIK3C3 (phosphatidylinositol 3-kinase catalytic subunit type 3): ExTRI; PMID 16551619
- KRAS (KRas proto-oncogene, GTPase): ExTRI; PMID 21808062
- CD44 (CD44 molecule (IN blood group)): ExTRI; PMID 22911891
- CLDN4 (claudin 4): ExTRI; PMID 23676441
- PIK3R1 (phosphoinositide-3-kinase regulatory subunit 1): ExTRI; PMID 23708697, 24180671
- RNF123 (ring finger protein 123): ExTRI; PMID 19633057
- AKT1 (AKT serine/threonine kinase 1): ExTRI; PMID 24062466
- HIF1A (hypoxia inducible factor 1 subunit alpha): ExTRI; PMID 24491031
- AR (androgen receptor): ExTRI; PMID 15655294, 17640564, 18588981, 22951256, 24466341
- PRNP (prion protein (Kanno blood group)): ExTRI, NTNU curated; PMID 18769717
- SLC15A1 (solute carrier family 15 member 1): ExTRI; PMID 24380877
- NOX1 (NADPH oxidase 1): ExTRI; PMID 20347035
- PI3 (peptidase inhibitor 3): ExTRI; PMID 16356128
